MNXR123272: reaction in the MetaNetX namespace

Reaction: a [2-Cys peroxiredoxin] with a disulfide bond (MNXM1089722) + a reduced thioredoxin (MNXM741335) = a [2-Cys peroxiredoxin] with reduced L-cysteine residues (MNXM1089817) + an oxidized thioredoxin (MNXM729078)
Mass and charge balanced.
Compounds:
- a [2-Cys peroxiredoxin] with a disulfide bond (MNXM1089722; metacycM:Cys2-Peroxiredoxin-Disulfide), C10H12N4O4S2*4, charge 0, SMILES [*]N[C@H]1CSSC[C@@H](C([*])=O)NC(=O)[C@H]([*])NC(=O)[C@H]([*])NC1=O
- a reduced thioredoxin (MNXM741335; metacycM:Red-Thioredoxin), C10H14N4O4S2*4, charge 0, SMILES [*]NC(CS)C(=O)NC([*])C(=O)NC([*])C(=O)NC(CS)C([*])=O
- a [2-Cys peroxiredoxin] with reduced L-cysteine residues (MNXM1089817; metacycM:Reduced-Cys2-Peroxiredoxins), C10H14N4O4S2*4, charge 0, SMILES [*]N[C@@H](CS)C(=O)N[C@@H]([*])C(=O)N[C@@H]([*])C(=O)N[C@@H](CS)C([*])=O
- an oxidized thioredoxin (MNXM729078; metacycM:Ox-Thioredoxin), C10H12N4O4S2*4, charge 0, SMILES [*]NC1CSSCC(C([*])=O)NC(=O)C([*])NC(=O)C([*])NC1=O

The same reaction in each source database:
- MetaCyc RXN0-5468: a reduced thioredoxin + a [2-Cys peroxiredoxin] with a disulfide bond => an oxidized thioredoxin + a [2-Cys peroxiredoxin] with reduced L-cysteine residues
